(4-alkanoyl-5-oxo-2,5-dihydrofuran-3-yl)methyl phosphate reductase
EC 1.3.1.113
Class: Oxidoreductases > Acting on the CH-CH group of donors > With NAD+ or NADP+ as acceptor
Systematic name: [(3S,4R)-4-alkanoyl-5-oxooxolan-3-yl]methyl-phosphate:NADP+ oxidoreductase
Also called: bprA (gene name); scbC (gene name)

## Reaction
- a [(3S,4R)-4-alkanoyl-5-oxooxolan-3-yl]methyl phosphate + NADP+ = a (4-alkanoyl-5-oxo-2,5-dihydrofuran-3-yl)methyl phosphate + NADPH + H+

## Reactions in KEGG
- [(3S,4R)-4-Alkanoyl-5-oxooxolan-3-yl]methyl phosphate + NADP+ <=> (4-Alkanoyl-5-oxo-2,5-dihydrofuran-3-yl)methyl phosphate + NADPH + H+ (R11927)

## Substrates
- [(3S,4R)-4-alkanoyl-5-oxooxolan-3-yl]methyl phosphate; NADP+

## Products
- (4-alkanoyl-5-oxo-2,5-dihydrofuran-3-yl)methyl phosphate; NADPH; H+

## Comment
- The enzyme, characterized from the bacteria Streptomyces griseus and Streptomyces coelicolor, is involved in the biosynthesis of gamma-butyrolactone autoregulators that control secondary metabolism and morphological development in Streptomyces bacteria.

## Orthologs
- (4-alkanoyl-5-oxo-2,5-dihydrofuran-3-yl)methyl phosphate reductase (bprA, K22462)

## History
- EC 1.3.1.113 created 2017

## References
- Kato JY et al. Biosynthesis of gamma-butyrolactone autoregulators that switch on secondary metabolism and morphological development in Streptomyces. Proc Natl Acad Sci U S A 104:2378-83 (2007) PMID:17277085
- Biarnes-Carrera M et al. Orthogonal Regulatory Circuits for Escherichia coli Based on the gamma-Butyrolactone System of Streptomyces coelicolor. ACS Synth Biol 7:1043-1055 (2018) PMID:29510026
